A drug

## Properties
* Formula: C6470H10028N1744O2022S46
* Exact mass: 145980.2631
* Mol weight: 146070.40
* Type: Peptide Monoclonal antibody
* Sequence: (Heavy chain) QVQLVESGGG VVQPGRSLRL SCAASGFTFS SYGMHWVRQA PGKGLEWVAV ISYEESNRYH ADSVKGRFTI SRDNSKITLY LQMNSLRTED TAVYYCARDG GIAAPGPDYW GQGTLVTVSS ASTKGPSVFP LAPSSKSTSG GTAALGCLVK DYFPEPVTVS WNSGALTSGV HTFPAVLQSS GLYSLSSVVT VPSSSLGTQT YICNVNHKPS NTKVDKRVEP KSCDKTHTCP PCPAPELLGG PSVFLFPPKP KDTLMISRTP EVTCVVVDVS HEDPEVKFNW YVDGVEVHNA KTKPREEQYA STYRVVSVLT VLHQDWLNGK EYKCKVSNKA LPAPIEKTIS KAKGQPREPQ VYTLPPSREE MTKNQVSLTC LVKGFYPSDI AVEWESNGQP ENNYKTTPPV LDSDGSFFLY SKLTVDKSRW QQGNVFSCSV MHEALHNHYT QKSLSLSPGK (Light chain) DIVMTQSPLS LTVTPGEPAS ISCRSSQSLL YSNGYNYLDW YLQKPGQSPQ VLISLGSNRA SGVPDRFSGS GSGTDFTLKI SRVEAEDVGV YYCMQARQTP FTFGPGTKVD IRRTVAAPSV FIFPPSDEQL KSGTASVVCL LNNFYPREAK VQWKVDNALQ SGNSQESVTE QDSKDSTYSL SSTLTLSKAD YEKHKVYACE VTHQGLSSPV TKSFNRGEC (Disulfide bridge: H22-H96, H147-H203, H223-L219, H229-H'229, H232-H'232, H264-H324, H370-H428, H'22-H'96, H'147-H'203, H'223-L'219, H'264-H'324, H'370-H'428, L23-L93, L139-L199, L'23-L'93, L'139-L'199)

## Efficacy
* Immunosuppressant, Anti-CD40 antibody

## Targets
* TNFRSF5 (CD40)

## Pathways of the targets
* Cytokine-cytokine receptor interaction (hsa04060)
* Cell adhesion molecule (CAM) interaction (hsa04514)
* Toll-like receptor signaling pathway (hsa04620)
* Allograft rejection (hsa05330)

Name of this drug: Iscalimab (USAN/INN)
KEGG drug D11610

## Classification
* Target-based classification of drugs > Signaling molecules and receptors > Cytokine receptors > Tumor necrosis factor receptors > TNFRSF5 (CD40)

## Comment
* Renal transplant, Sjogren's syndrome

## Cross-references
* CAS: 2031153-61-2
* PubChem: 405226477
